SynGO synapse annotation of Cabp1
GO-CAM causal activity model. Organism: Rattus norvegicus.
Rationale: Caldendrin and importin-alpha bind to jacob in a competitive manner (Fig. 5). Fig. 8: Caldendrin prevents shuttling of jacob to the nucleus.. Experimental description: "Yeast two-hybrid screening was performed as described previously [63]. Library screening was done with a rat brain cDNA library in pACT2 (Matchmaker-GAL4 Two-Hybrid II; Clontech)". "Figure 5. Caldendrin and Importin-a Bind to Jacob in a Competitive Manner (A) Mapping the Caldendrin-Jacob interaction using the yeast two-hybrid assay". Figure 5 legend "Hippocampal primary cultures were prepared according to Goslin and Banker [7] using 19d rat embryos." Suppl. Information, Text S1 17/11/2017 Pim - The over expressed caldendrin is of rat species. Personal communication with the authors: "We cloned Caldendrin originally by screening a rat brain expression cDNA library with antibodies against the PSD protein fraction (PMID: 9694893). The YTH library used to screen for interaction partners including Jacob was also from rat."

Annotated activities:
1. activity of Cabp1 [RNAi, cell fractionation, cell-based assay, cell-free assay, confocal microscopy, direct assay, immunodetection assay, over expression analysis, qualitative western immunoblotting: PMID 18303947]
   part of: postsynapse to nucleus signaling pathway (occurs in glutamatergic synapse (part of hippocampal formation)) [PMID 18303947]

Gene products: Cabp1